Organism: Homo sapiens
Category: Metabolic

## Compounds and other labels in the diagram
Amino acids; Protein

Pathway: Tangerine Drug Metabolism (SMP0128487)